Pathway figure: Schematic representation of the mechanism underlying SYFSF's renoprotection which is likely associated with an inhibition of TNFA/NFKBp65-mediated signaling pathway
Paper: Renoprotective Effect of the Shen-Yan-Fang-Shuai Formula by Inhibiting TNF-α/NF-κB Signaling Pathway in Diabetic Rats. Jie Lv, et al. J Diabetes Res. 2017;2017:4319057. PMC5497613, F7
Text mining of the figure suggests these Homo sapiens genes: TNF, CCL2

Caption: Schematic representation of the mechanism underlying SYFSF's renoprotection which is likely associated with an inhibition of TNF-α/NF-κBp65-mediated signaling pathway. SYFSF probably decreases the expression of TNF-α to prevent the phosphorylation of NF-κBp65 induced by high glucose and then alleviates the inflammatory response and ECM accumulation and normalizes the dyslipidemia.
